Class: G protein-coupled receptor

Members:
SST1 receptor: SSTR1 (somatostatin receptor 1)
SST2 receptor: SSTR2 (somatostatin receptor 2)
SST3 receptor: SSTR3 (somatostatin receptor 3)
SST4 receptor: SSTR4 (somatostatin receptor 4)
SST5 receptor: SSTR5 (somatostatin receptor 5)

Target family: Somatostatin receptors